Iodine tincture (JP18)
KEGG drug D04723
Also called: Iodine tincture (TN)

## Properties
* Component: Iodine, Potassium iodine, (Ethanol | Isopropanol)

## Efficacy
* Disinfectant (topical)

## Classification
* Anatomical Therapeutic Chemical (ATC) classification > D DERMATOLOGICALS > D08 ANTISEPTICS AND DISINFECTANTS > D08A ANTISEPTICS AND DISINFECTANTS > D08AG Iodine products > D08AG03 Iodine
* Therapeutic category of drugs in Japan > 2  Agents affecting individual organs > 26  Epidermides > 261  Antimicrobial agents > 2612  Iodates
* Risk category of Japanese OTC drugs > Third-class OTC drugs > Inorganic and organic chemicals > Iodine tincture
* Drugs listed in the Japanese Pharmacopoeia > Chemicals

## Comment
* Therapeutic category: 2612
* ATC code: D08AG03
* Chemical structure group: DG00425
* Product (DG00425): D00108<JP> D04470<JP> D04723<JP>

## Cross-references
* PubChem: 17398149
